Actn4 (MGI:MGI:1890773)
Organism: Mus musculus
Type: Gene Ontology causal activity model

Annotated activities:
- Actn4 has actin filament binding [PMID 15465019]
- Actn4 has protein binding; input Nos2 [PMID 12960352]
- Actn4 has protein binding; input Alms1 [PMID 22693585]
- Actn4 has protein binding; input Rabl2; occurs in testis [PMID 23055941]
Other statements:
- Actn4 (located in Z disc (part of cardiac muscle cell)) [PMID 20215401]
- Actn4 (located in Z disc) [PMID 20368620]
- Actn4 (located in cortical cytoskeleton) [PMID 12960352]
- Actn4 (located in cytoplasm) [PMID 12960352]